A human signalling or metabolic network element (an asterisk marks a variant)

## Definition
LANA -| GSK3B -| CTNNB1 -> TCF/LEF => CCND1

## Steps
Step 1: LANA (vLANA) inhibits GSK3B.
Step 2: GSK3B inhibits CTNNB1.
Step 3: CTNNB1 activates TCF/LEF (TCF7, TCF7L1, TCF7L2, LEF1).
Step 4: TCF/LEF induces expression of CCND1.

## Perturbants
  K21664 (LANA)  vLANA; KSHV latency-associated nuclear antigen

## Genes
  GSK3B; glycogen synthase kinase 3 beta (GeneID 2932)
  CTNNB1; catenin beta 1 (GeneID 1499)
  TCF7; transcription factor 7 (GeneID 6932)
  TCF7L1; transcription factor 7 like 1 (GeneID 83439)
  TCF7L2; transcription factor 7 like 2 (GeneID 6934)
  LEF1; lymphoid enhancer binding factor 1 (GeneID 51176)
  CCND1; cyclin D1 (GeneID 595)

The network described above: KSHV LANA to Wnt signaling pathway
KEGG network element N00175, Homo sapiens
Type: Pathogen

## Network maps
  WNT signaling (nt06505)
  WNT signaling (cancer) (nt06215)
  Kaposi sarcoma-associated herpesvirus (KSHV) (nt06164)

## Pathways
  Kaposi sarcoma-associated herpesvirus infection (hsa05167)

## Diseases
  Kaposi sarcoma (H00041)

## References
  Fujimuro M et al. A novel viral mechanism for dysregulation of beta-catenin in Kaposi's sarcoma-associated herpesvirus latency. Nat Med 9:300-6 (2003) doi:10.1038/nm829
  Fujimuro M and Hayward SD. Manipulation of glycogen-synthase kinase-3 activity in KSHV-associated cancers. J Mol Med (Berl) 82:223-31 (2004) doi:10.1007/s00109-003-0519-7
  Purushothaman P et al. KSHV Genome Replication and Maintenance. Front Microbiol 7:54 (2016) doi:10.3389/fmicb.2016.00054
  Cai Q et al. Molecular biology of Kaposi's sarcoma-associated herpesvirus and related oncogenesis. Adv Virus Res 78:87-142 (2010) doi:10.1016/B978-0-12-385032-4.00003-3
